Pathway figure: Raptor silencing down-regulated components of mTORC1 (RPTOR, RPS15 A, RPS28) but not mTORC2 signaling in PHT cells
Paper: mTORC1 Transcriptional Regulation of Ribosome Subunits, Protein Synthesis, and Molecular Transport in Primary Human Trophoblast Cells. Fredrick J. Rosario, et al. Front Cell Dev Biol. 2020;8:583801. PMC7726231, F3
Text mining of the figure suggests these Homo sapiens genes: INSR, PDK1, TSC1, TSC2, PC, RHEB, MTOR, EIF4B, EIF4E, RHO, ATG13, ULK1, ELF3

Caption: Raptor silencing down-regulated components of mTORC1 (RPTOR, RPS15 A, RPS28) but not mTORC2 signaling in PHT cells. Graphical representation of PHT cell mTOR signaling networks identified by Ingenuity Pathway Analysis (IPA) following raptor silencing. Molecular relationships between genes down-regulated (green) or up-regulated (red) or no change (white) in expression after raptor silencing are shown.
